MNXR162434: Epoxyqueuosine reductase trnaasp

Reaction: TRNA asp queuosine34 + NAD(+) + H2O = Trnaasp epoxyqueuosine34 + NADH
Not balanced or not checked.
Compounds:
- TRNA asp queuosine34 (MNXM1094310; biggM:trnaaspq)
- NAD(+) (MNXM8; chebi:57540), C21H26N7O14P2, charge -1, SMILES NC(=O)C1=CC=C[N+]([C@@H]2O[C@H](COP(=O)([O-])OP(=O)([O-])OC[C@H]3O[C@@H](N4C=NC5=C4N=CN=C5N)[C@H](O)[C@@H]3O)[C@@H](O)[C@H]2O)=C1
- H2O (WATER; mnx:WATER), H2O, charge 0, SMILES [H]O[H]
- Trnaasp epoxyqueuosine34 (MNXM1094311; biggM:trnaaspqo)
- NADH (MNXM10; chebi:57945), C21H27N7O14P2, charge -2, SMILES NC(=O)C1=CN([C@@H]2O[C@H](COP(=O)([O-])OP(=O)([O-])OC[C@H]3O[C@@H](N4C=NC5=C4N=CN=C5N)[C@H](O)[C@@H]3O)[C@@H](O)[C@H]2O)C=CC1

The same reaction in each source database:
- BiGG QOR3 (Epoxyqueuosine reductase trnaasp): H2O H2O + Nicotinamide adenine dinucleotide + TRNA asp  queuosine34 = H+ + Nicotinamide adenine dinucleotide - reduced + Trnaasp epoxyqueuosine34
